ADGRF3 (G protein-coupled receptor 113)
Signalling relations curated in SPIKE. Organism: Homo sapiens.

Member of: Adhesion GPCRs (family)